Organism: Arabidopsis thaliana
Source: PlantRegMap (part 2 of 2)

- AT3G25805, uncharacterized protein: ChIP-seq (seedling)
- AT3G26130, Cellulase (glycosyl hydrolase family 5) protein: ChIP-seq (seedling)
- AT3G26580, Tetratricopeptide repeat (TPR)-like superfamily protein: ChIP-seq (seedling)
- AT3G27090, DCD (Development and Cell Death) domain protein: ChIP-seq (seedling)
- AT3G27510, Cysteine/Histidine-rich C1 domain family protein: ChIP-seq (seedling)
- AT3G27570, Sucrase/ferredoxin-like family protein: ChIP-seq (seedling)
- MYB118 (AT3G27785), myb domain protein 118: ChIP-seq (seedling)
- RPL12-A (AT3G27830), ribosomal protein L12-A: ChIP-seq (seedling)
- RPL12-C (AT3G27850), ribosomal protein L12-C: ChIP-seq (seedling)
- AT3G28200, Peroxidase superfamily protein: ChIP-seq (seedling)
- AT3G29000, Calcium-binding EF-hand family protein: ChIP-seq (seedling)
- AT3G42150, uncharacterized protein: ChIP-seq (seedling)
- AT3G42860, zinc knuckle (CCHC-type) family protein: ChIP-seq (seedling)
- AAO2 (AT3G43600), aldehyde oxidase 2: ChIP-seq (seedling)
- AT3G44050, P-loop containing nucleoside triphosphate hydrolases superfamily protein: ChIP-seq (seedling)
- AT3G44510, alpha/beta-Hydrolases superfamily protein: ChIP-seq (seedling)
- AT3G44590, 60S acidic ribosomal protein family: ChIP-seq (seedling)
- AT3G44610, Protein kinase superfamily protein: ChIP-seq (seedling)
- AT3G44630, Disease resistance protein (TIR-NBS-LRR class) family: ChIP-seq (seedling)
- AT3G44850, Protein kinase superfamily protein: ChIP-seq (seedling)
- FAMT (AT3G44860), farnesoic acid carboxyl-O-methyltransferase: ChIP-seq (seedling)
- AT3G45638, ncRNA: ChIP-seq (seedling)
- MPK3 (AT3G45640), mitogen-activated protein kinase 3: ChIP-seq (seedling)
- AT3G45710, Major facilitator superfamily protein: ChIP-seq (seedling)
- AT3G45965, tRNA-Val: ChIP-seq (seedling)
- AT3G46170, NAD(P)-binding Rossmann-fold superfamily protein: ChIP-seq (seedling)
- AT3G46700, UDP-Glycosyltransferase superfamily protein: ChIP-seq (seedling)
- AT3G46720, UDP-Glycosyltransferase superfamily protein: ChIP-seq (seedling)
- AT3G47010, Glycosyl hydrolase family protein: ChIP-seq (seedling)
- AT3G47020, F-box and associated interaction domains-containing protein: ChIP-seq (seedling)
- AT3G47210, hypothetical protein (DUF247): ChIP-seq (seedling)
- AT3G47250, transmembrane protein, putative (DUF247): ChIP-seq (seedling)
- ABCA2 (AT3G47730), ATP-binding cassette A2: ChIP-seq (seedling)
- ABCA4 (AT3G47750), ATP binding cassette subfamily A4: ChIP-seq (seedling)
- AT3G48275, tRNA-Thr: ChIP-seq (seedling)
- PIMT1 (AT3G48330), protein-l-isoaspartate methyltransferase 1: ChIP-seq (seedling)
- AT3G48400, Cysteine/Histidine-rich C1 domain family protein: ChIP-seq (seedling)
- AT3G49550, uncharacterized protein: ChIP-seq (seedling)
- AT3G50190, transmembrane protein, putative (DUF247): ChIP-seq (seedling)
- HR3 (AT3G50470), homolog of RPW8 3: ChIP-seq (seedling)
- AT3G50682: ChIP-seq (seedling)
- AT3G51171, F-box and associated interaction domains-containing protein: ChIP-seq (seedling)
- TMT3 (AT3G51490), tonoplast monosaccharide transporter3: ChIP-seq (seedling)
- AT3G51500, uncharacterized protein: ChIP-seq (seedling)
- AT3G51650, stress response NST1-like protein: ChIP-seq (seedling)
- BZIP24 (AT3G51960), basic leucine zipper 24: ChIP-seq (seedling)
- AT3G52105, DIS3-exonuclease-like protein: ChIP-seq (seedling)
- SEX4 (AT3G52180), dual specificity protein phosphatase (DsPTP1) family protein: ChIP-seq (seedling)
- AT3G53010, carbohydrate esterase, putative (DUF303): ChIP-seq (seedling)
- UGT73D1 (AT3G53150), UDP-glucosyl transferase 73D1: ChIP-seq (seedling)
- AT3G53380, Concanavalin A-like lectin protein kinase family protein: ChIP-seq (seedling)
- RS2Z32 (AT3G53500), RNA-binding (RRM/RBD/RNP motifs) family protein with retrovirus zinc finger-like domain-containing protein: ChIP-seq (seedling)
- AT3G53640, Protein kinase superfamily protein: ChIP-seq (seedling)
- AT3G53650, Histone superfamily protein: ChIP-seq (seedling)
- AT3G53668: ChIP-seq (seedling)
- AT3G53930, Protein kinase superfamily protein: ChIP-seq (seedling)
- GR (AT3G54660), glutathione reductase: ChIP-seq (seedling)
- AT3G54790, ARM repeat superfamily protein: ChIP-seq (seedling)
- PUB14 (AT3G54850), plant U-box 14: ChIP-seq (seedling)
- PDIL1-3 (AT3G54960), PDI-like 1-3: ChIP-seq (seedling)
- SMZ (AT3G54990), Integrase-type DNA-binding superfamily protein: ChIP-seq (seedling)
- AT3G56430, import inner membrane translocase subunit: ChIP-seq (seedling)
- ATG18D (AT3G56440), autophagy 18 D-like protein: ChIP-seq (seedling)
- SDP1-LIKE (AT3G57140), sugar-dependent 1-like protein: ChIP-seq (seedling)
- AT3G57420, transmembrane protein, putative (DUF288): ChIP-seq (seedling)
- AT3G57570, ARM repeat superfamily protein: ChIP-seq (seedling)
- AT3G57950, cotton fiber protein: ChIP-seq (seedling)
- LBD29 (AT3G58190), lateral organ boundaries-domain 29: ChIP-seq (seedling)
- AT3G58690, Protein kinase superfamily protein: ChIP-seq (seedling)
- CSY2 (AT3G58750), citrate synthase 2: ChIP-seq (seedling)
- AT3G59130, Cysteine/Histidine-rich C1 domain family protein: ChIP-seq (seedling)
- AT3G59730, Concanavalin A-like lectin protein kinase family protein: ChIP-seq (seedling)
- AT3G59910, Ankyrin repeat family protein: ChIP-seq (seedling)
- AT3G60050, Pentatricopeptide repeat (PPR) superfamily protein: ChIP-seq (seedling)
- AT3G60060, NAD(P)-binding Rossmann-fold superfamily protein: ChIP-seq (seedling)
- AT3G60910, S-adenosyl-L-methionine-dependent methyltransferases superfamily protein: ChIP-seq (seedling)
- AT3G61410, U-box kinase family protein: ChIP-seq (seedling)
- AT3G61820, Eukaryotic aspartyl protease family protein: ChIP-seq (seedling)
- MIR166b (AT3G61897), ncRNA: ChIP-seq (seedling)
- LCD (AT3G62130), Pyridoxal phosphate (PLP)-dependent transferases superfamily protein: ChIP-seq (seedling)
- AT3G62220, Protein kinase superfamily protein: ChIP-seq (seedling)
- DAF1 (AT3G62230), F-box family protein: ChIP-seq (seedling)
- UBQ5 (AT3G62250), ubiquitin 5: ChIP-seq (seedling)
- AT3G62270, HCO3- transporter family: ChIP-seq (seedling)
- CP12-2 (AT3G62410), CP12 domain-containing protein 2: ChIP-seq (seedling)
- AT3G62470, Pentatricopeptide repeat (PPR) superfamily protein: ChIP-seq (seedling)
- AT3G62630, stress response NST1-like protein (DUF1645): ChIP-seq (seedling)
- BIL4 (AT3G63310), Bax inhibitor-1 family protein: ChIP-seq (seedling)
- LBD31 (AT4G00210), LOB domain-containing protein 31: ChIP-seq (seedling)
- AT4G00390, DNA-binding storekeeper protein-related transcriptional regulator: ChIP-seq (seedling)
- GPAT8 (AT4G00400), glycerol-3-phosphate acyltransferase 8: ChIP-seq (seedling)
- MIR165b (AT4G00885), ncRNA: ChIP-seq (seedling)
- PYL7 (AT4G01026), PYR1-like 7: ChIP-seq (seedling)
- AT4G01595, Protein kinase superfamily protein: ChIP-seq (seedling)
- EXPA17 (AT4G01630), expansin A17: ChIP-seq (seedling)
- AT4G01740, Cysteine/Histidine-rich C1 domain family protein: ChIP-seq (seedling)
- RGXT2 (AT4G01750), rhamnogalacturonan xylosyltransferase 2: ChIP-seq (seedling)
- AT4G01760, Cysteine/Histidine-rich C1 domain family protein: ChIP-seq (seedling)
- AT4G01910, Cysteine/Histidine-rich C1 domain family protein: ChIP-seq (seedling)
- AT4G02030, Vps51/Vps67 family (components of vesicular transport) protein: ChIP-seq (seedling)
- AT4G02880, ELKS/Rab6-interacting/CAST family protein: ChIP-seq (seedling)
- AOP1 (AT4G03070), 2-oxoglutarate (2OG) and Fe(II)-dependent oxygenase superfamily protein: ChIP-seq (seedling)
- GRH1 (AT4G03190), GRR1-like protein 1: ChIP-seq (seedling)
- ATPC1 (AT4G04640), ATPase, F1 complex, gamma subunit protein: ChIP-seq (seedling)
- FUR1 (AT4G05120), Major facilitator superfamily protein: ChIP-seq (seedling)
- CRK25 (AT4G05200), cysteine-rich RLK (RECEPTOR-like protein kinase) 25: ChIP-seq (seedling)
- ORP1C (AT4G08180), OSBP(oxysterol binding protein)-related protein 1C: ChIP-seq (seedling)
- AT4G08330, uncharacterized protein: ChIP-seq (seedling)
- AT4G09130, RING/U-box superfamily protein: ChIP-seq (seedling)
- AT4G09500, UDP-Glycosyltransferase superfamily protein: ChIP-seq (seedling)
- AT4G09580, SNARE associated Golgi protein family: ChIP-seq (seedling)
- AT4G09630, transmembrane protein (DUF616): ChIP-seq (seedling)
- AT4G10370, Cysteine/Histidine-rich C1 domain family protein: ChIP-seq (seedling)
- AT4G10730, Protein kinase superfamily protein: ChIP-seq (seedling)
- AT4G11350, transferring glycosyl group transferase (DUF604): ChIP-seq (seedling)
- CRK34 (AT4G11530), cysteine-rich RLK (RECEPTOR-like protein kinase) 34: ChIP-seq (seedling)
- AT4G11550, Cysteine/Histidine-rich C1 domain family protein: ChIP-seq (seedling)
- AT4G11990, Cell cycle regulated microtubule associated protein: ChIP-seq (seedling)
- WRKY19 (AT4G12020), protein kinase family protein: ChIP-seq (seedling)
- CYP706A7 (AT4G12330), cytochrome P450, family 706, subfamily A, polypeptide 7: ChIP-seq (seedling)
- STOMAGEN (AT4G12970), stomagen: ChIP-seq (seedling)
- YUC2 (AT4G13260), Flavin-binding monooxygenase family protein: ChIP-seq (seedling)
- AT4G14230, CBS domain protein with a domain protein (DUF21): ChIP-seq (seedling)
- AT4G14350, AGC (cAMP-dependent, cGMP-dependent and protein kinase C) kinase family protein: ChIP-seq (seedling)
- AT4G14650, uncharacterized protein: ChIP-seq (seedling)
- AO1 (AT4G14940), amine oxidase 1: ChIP-seq (seedling)
- CCT2 (AT4G15130), phosphorylcholine cytidylyltransferase2: ChIP-seq (seedling)
- BAM5 (AT4G15210), beta-amylase 5: ChIP-seq (seedling)
- AT4G15240, glycosyltransferase (DUF604): ChIP-seq (seedling)
- AT4G15390, HXXXD-type acyl-transferase family protein: ChIP-seq (seedling)
- AT4G15563, F-box-like protein: ChIP-seq (seedling)
- AT4G17470, alpha/beta-Hydrolases superfamily protein: ChIP-seq (seedling)
- GOX3 (AT4G18360), Aldolase-type TIM barrel family protein: ChIP-seq (seedling)
- RABA1e (AT4G18430), RAB GTPase homolog A1E: ChIP-seq (seedling)
- CYP707A1 (AT4G19230), cytochrome P450, family 707, subfamily A, polypeptide 1: ChIP-seq (seedling)
- AT4G19985, Acyl-CoA N-acyltransferases (NAT) superfamily protein: ChIP-seq (seedling)
- GSO1 (AT4G20140), Leucine-rich repeat transmembrane protein kinase: ChIP-seq (seedling)
- AT4G20860, FAD-binding Berberine family protein: ChIP-seq (seedling)
- AT4G20930, 6-phosphogluconate dehydrogenase family protein: ChIP-seq (seedling)
- ATERDJ2B (AT4G21180), DnaJ / Sec63 Brl domains-containing protein: ChIP-seq (seedling)
- ATK1 (AT4G21270), kinesin 1: ChIP-seq (seedling)
- CRK29 (AT4G21410), cysteine-rich RLK (RECEPTOR-like protein kinase) 29: ChIP-seq (seedling)
- SPHK2 (AT4G21534), Diacylglycerol kinase family protein: ChIP-seq (seedling)
- MSRB9 (AT4G21850), methionine sulfoxide reductase B9: ChIP-seq (seedling)
- MBD1 (AT4G22745), methyl-CPG-binding domain 1: ChIP-seq (seedling)
- AT4G22850, SNARE associated Golgi protein family: ChIP-seq (seedling)
- CRK11 (AT4G23190), cysteine-rich RLK (RECEPTOR-like protein kinase) 11: ChIP-seq (seedling)
- EMB1290 (AT4G23250), cysteine-rich receptor-like protein kinase 17: ChIP-seq (seedling)
- WRKY53 (AT4G23810), WRKY family transcription factor: ChIP-seq (seedling)
- AT4G24590, RING finger protein: ChIP-seq (seedling)
- CK1 (AT4G26100), casein kinase 1: ChIP-seq (seedling)
- BGAL12 (AT4G26140), beta-galactosidase 12: ChIP-seq (seedling)
- AT4G26483, nicotianamine synthase: ChIP-seq (seedling)
- AT4G26770, Phosphatidate cytidylyltransferase family protein: ChIP-seq (seedling)
- AT4G26810, SWIB/MDM2 domain superfamily protein: ChIP-seq (seedling)
- ACO2 (AT4G26970), aconitase 2: ChIP-seq (seedling)
- AT4G27480, Core-2/I-branching beta-1,6-N-acetylglucosaminyltransferase family protein: ChIP-seq (seedling)
- BGLU9 (AT4G27820), beta glucosidase 9: ChIP-seq (seedling)
- AT4G27880, Protein with RING/U-box and TRAF-like domain: ChIP-seq (seedling)
- AT4G28180, uncharacterized protein: ChIP-seq (seedling)
- AT4G28310, microtubule-associated protein: ChIP-seq (seedling)
- AAC3 (AT4G28390), ADP/ATP carrier 3: ChIP-seq (seedling)
- AT4G28811, basic helix-loop-helix (bHLH) DNA-binding superfamily protein: ChIP-seq (seedling)
- AT4G29690, Alkaline-phosphatase-like family protein: ChIP-seq (seedling)
- ATR2 (AT4G30210), P450 reductase 2: ChIP-seq (seedling)
- AT4G30320, CAP (Cysteine-rich secretory proteins, Antigen 5, and Pathogenesis-related 1 protein) superfamily protein: ChIP-seq (seedling)
- AT4G30680, Initiation factor eIF-4 gamma, MA3: ChIP-seq (seedling)
- AT4G30690, Translation initiation factor 3 protein: ChIP-seq (seedling)
- WRKY32 (AT4G30935), WRKY DNA-binding protein 32: ChIP-seq (seedling)
- AT4G31330, transmembrane protein, putative (Protein of unknown function, DUF599): ChIP-seq (seedling)
- AT4G31470, CAP (Cysteine-rich secretory proteins, Antigen 5, and Pathogenesis-related 1 protein) superfamily protein: ChIP-seq (seedling)
- RPS6 (AT4G31700), disease resistance protein (TIR-NBS-LRR class) family: ChIP-seq (seedling)
- AT4G31810, ATP-dependent caseinolytic (Clp) protease/crotonase family protein: ChIP-seq (seedling)
- BAT1 (AT4G31910), HXXXD-type acyl-transferase family protein: ChIP-seq (seedling)
- SHS1 (AT4G32400), Mitochondrial substrate carrier family protein: ChIP-seq (seedling)
- PFK6 (AT4G32840), phosphofructokinase 6: ChIP-seq (seedling)
- AT4G32870, Polyketide cyclase/dehydrase and lipid transport superfamily protein: ChIP-seq (seedling)
- AT4G33160, F-box family protein: ChIP-seq (seedling)
- PME44 (AT4G33220), pectin methylesterase 44: ChIP-seq (seedling)
- ADR1-L1 (AT4G33300), ADR1-like 1: ChIP-seq (seedling)
- AT4G33666, uncharacterized protein: ChIP-seq (seedling)
- AT4G33730, CAP (Cysteine-rich secretory proteins, Antigen 5, and Pathogenesis-related 1 protein) superfamily protein: ChIP-seq (seedling)
- AT4G34090, cyclin delta-3: ChIP-seq (seedling)
- RRTF1 (AT4G34410), redox responsive transcription factor 1: ChIP-seq (seedling)
- MRL1 (AT4G34830), Pentatricopeptide repeat (PPR) superfamily protein: ChIP-seq (seedling)
- AT4G34881, uncharacterized protein: ChIP-seq (seedling)
- AT4G35540, POLLEN-EXPRESSED TRANSCRIPTION FACTOR 2: ChIP-seq (seedling)
- CST (AT4G35600), Protein kinase superfamily protein: ChIP-seq (seedling)
- CEN2 (AT4G37010), centrin 2: ChIP-seq (seedling)
- PLP1 (AT4G37070), Acyl transferase/acyl hydrolase/lysophospholipase superfamily protein: ChIP-seq (seedling)
- AT4G37710, VQ motif-containing protein: ChIP-seq (seedling)
- AT4G38040, Exostosin family protein: ChIP-seq (seedling)
- AT4G38380, MATE efflux family protein: ChIP-seq (seedling)
- AT4G38545, ncRNA: ChIP-seq (seedling)
- AT4G38825, SAUR-like auxin-responsive protein family: ChIP-seq (seedling)
- AT4G39130, Dehydrin family protein: ChIP-seq (seedling)
- PnsL4 (AT4G39710), FK506-binding protein 16-2: ChIP-seq (seedling)
- CYP79B2 (AT4G39950), cytochrome P450, family 79, subfamily B, polypeptide 2: ChIP-seq (seedling)
- RABA4B (AT4G39990), RAB GTPase homolog A4B: ChIP-seq (seedling)
- AT5G01030, enolase, putative (DUF3527): ChIP-seq (seedling)
- AT5G01300, PEBP (phosphatidylethanolamine-binding protein) family protein: ChIP-seq (seedling)
- ROPGEF7 (AT5G02010), RHO guanyl-nucleotide exchange factor 7: ChIP-seq (seedling)
- FHL (AT5G02200), far-red-elongated hypocotyl1-like protein: ChIP-seq (seedling)
- IMPA-9 (AT5G03070), importin alpha isoform 9: ChIP-seq (seedling)
- AT5G03350, Legume lectin family protein: ChIP-seq (seedling)
- AT5G03360, cysteine/histidine-rich C1 domain protein: ChIP-seq (seedling)
- AT5G03545, expressed in response to phosphate starvation protein: ChIP-seq (seedling)
- SBE2.2 (AT5G03650), starch branching enzyme 2.2: ChIP-seq (seedling)
- BHLH101 (AT5G04150), basic helix-loop-helix (bHLH) DNA-binding superfamily protein: ChIP-seq (seedling)
- AT5G04920, EAP30/Vps36 family protein: ChIP-seq (seedling)
- AT5G05310, TLC ATP/ADP transporter: ChIP-seq (seedling)
- NFXL2 (AT5G05660), NF-X1-type zinc finger protein NFXL2: ChIP-seq (seedling)
- AT5G06220, LETM1-like protein: ChIP-seq (seedling)
- 2-Cys Prx B (AT5G06290), 2-cysteine peroxiredoxin B: ChIP-seq (seedling)
- NF-YA10 (AT5G06510), nuclear factor Y, subunit A10: ChIP-seq (seedling)
- AT5G06660, transmembrane/coiled-coil protein (Protein of unknown function DUF106, transmembrane): ChIP-seq (seedling)
- AT5G06810, transcription termination factor family protein: ChIP-seq (seedling)
- AT5G06865, ncRNA: ChIP-seq (seedling)
- AT5G07860, HXXXD-type acyl-transferase family protein: ChIP-seq (seedling)
- AT5G07870, HXXXD-type acyl-transferase family protein: ChIP-seq (seedling)
- AT5G08510, Pentatricopeptide repeat (PPR) superfamily protein: ChIP-seq (seedling)
- AT5G08565, Transcription initiation Spt4-like protein: ChIP-seq (seedling)
- AT5G08580, Calcium-binding EF hand family protein: ChIP-seq (seedling)
- AT5G09630, LisH/CRA/RING-U-box domains-containing protein: ChIP-seq (seedling)
- HEC3 (AT5G09750), basic helix-loop-helix (bHLH) DNA-binding superfamily protein: ChIP-seq (seedling)
- AT5G09880, Splicing factor, CC1-like protein: ChIP-seq (seedling)
- AT5G10310, EPIDERMAL PATTERNING FACTOR-like protein: ChIP-seq (seedling)
- AT5G10410, ENTH/ANTH/VHS superfamily protein: ChIP-seq (seedling)
- AT5G10745, uncharacterized protein: ChIP-seq (seedling)
- HY5 (AT5G11260), Basic-leucine zipper (bZIP) transcription factor family protein: ChIP-seq (seedling)
- ASP3 (AT5G11520), aspartate aminotransferase 3: ChIP-seq (seedling)
- AT5G11810, rhomboid family protein: ChIP-seq (seedling)
- TUB6 (AT5G12250), beta-6 tubulin: ChIP-seq (seedling)
- AT5G12410, THUMP domain-containing protein: ChIP-seq (seedling)
- AT5G12470, UvrABC system C protein, putative (DUF3411): ChIP-seq (seedling)
- DiT1 (AT5G12860), dicarboxylate transporter 1: ChIP-seq (seedling)
- AT5G13940, aminopeptidase: ChIP-seq (seedling)
- AT5G14460, Pseudouridine synthase family protein: ChIP-seq (seedling)
- AT5G14880, Potassium transporter family protein: ChIP-seq (seedling)
- AT5G15510, TPX2 (targeting protein for Xklp2) protein family: ChIP-seq (seedling)
- RGP2 (AT5G15650), reversibly glycosylated polypeptide 2: ChIP-seq (seedling)
- NIK1 (AT5G16000), NSP-interacting kinase 1: ChIP-seq (seedling)
- AT5G16240, Plant stearoyl-acyl-carrier-protein desaturase family protein: ChIP-seq (seedling)
- AT5G16340, AMP-dependent synthetase and ligase family protein: ChIP-seq (seedling)
- SYP21 (AT5G16830), syntaxin of plants 21: ChIP-seq (seedling)
- AT5G17070, serine/threonine-protein phosphatase 4 regulatory subunit-like protein: ChIP-seq (seedling)
- AT5G17760, P-loop containing nucleoside triphosphate hydrolases superfamily protein: ChIP-seq (seedling)
- WOX12 (AT5G17810), WUSCHEL related homeobox 12: ChIP-seq (seedling)
- AT5G17840, DnaJ/Hsp40 cysteine-rich domain superfamily protein: ChIP-seq (seedling)
- TRP1 (AT5G17990), tryptophan biosynthesis 1: ChIP-seq (seedling)
- NCBP (AT5G18110), Putative cap-binding protein: ChIP-seq (seedling)
- APRL7 (AT5G18120), APR-like 7: ChIP-seq (seedling)
- NAC088 (AT5G18300), NAC domain containing protein 88: ChIP-seq (seedling)
- AT5G18370, disease resistance protein (TIR-NBS-LRR class) family protein: ChIP-seq (seedling)
- AT5G18600, Thioredoxin superfamily protein: ChIP-seq (seedling)
- AT5G18640, alpha/beta-Hydrolases superfamily protein: ChIP-seq (seedling)
- AT5G18840, Major facilitator superfamily protein: ChIP-seq (seedling)
- AT5G18920, Cox19-like CHCH family protein: ChIP-seq (seedling)
- AT5G18950, Tetratricopeptide repeat (TPR)-like superfamily protein: ChIP-seq (seedling)
- FRS12 (AT5G18960), FAR1-related sequence 12: ChIP-seq (seedling)
- AT5G19050, alpha/beta-Hydrolases superfamily protein: ChIP-seq (seedling)
- AT5G19430, RING/U-box superfamily protein: ChIP-seq (seedling)
- AT5G19440, NAD(P)-binding Rossmann-fold superfamily protein: ChIP-seq (seedling)
- AT5G19490, Histone superfamily protein: ChIP-seq (seedling)
- STT3A (AT5G19690), staurosporin and temperature sensitive 3-like A: ChIP-seq (seedling)
- AT5G19875, uncharacterized protein: ChIP-seq (seedling)
- AT5G19930, integral membrane protein (Protein of unknown function DUF92, transmembrane): ChIP-seq (seedling)
- AL5 (AT5G20510), alfin-like 5: ChIP-seq (seedling)
- CRR42 (AT5G20935), DUF3148 family protein: ChIP-seq (seedling)
- AT5G21280, hydroxyproline-rich glycoprotein family protein: ChIP-seq (seedling)
- TPR7 (AT5G21990), Tetratricopeptide repeat (TPR)-like superfamily protein: ChIP-seq (seedling)
- AT5G22460, alpha/beta-Hydrolases superfamily protein: ChIP-seq (seedling)
- AT5G22608, uncharacterized protein: ChIP-seq (seedling)
- AT5G22730, F-box/RNI-like/FBD-like domains-containing protein: ChIP-seq (seedling)
- MGT10 (AT5G22830), magnesium (Mg) transporter 10: ChIP-seq (seedling)
- AT5G22930, enabled-like protein (DUF1635): ChIP-seq (seedling)
- MYB37 (AT5G23000), myb domain protein 37: ChIP-seq (seedling)
- AT5G23340, RNI-like superfamily protein: ChIP-seq (seedling)
- LCB2 (AT5G23670), long chain base2: ChIP-seq (seedling)
- AT5G23840, MD-2-related lipid recognition domain-containing protein: ChIP-seq (seedling)
- SQP2 (AT5G24140), squalene monooxygenase 2: ChIP-seq (seedling)
- AT5G24580, Heavy metal transport/detoxification superfamily protein: ChIP-seq (seedling)
- ZFP3 (AT5G25160), zinc finger protein 3: ChIP-seq (seedling)
- ESE3 (AT5G25190), Integrase-type DNA-binding superfamily protein: ChIP-seq (seedling)
- AT5G25560, CHY-type/CTCHY-type/RING-type Zinc finger protein: ChIP-seq (seedling)
- SHM2 (AT5G26780), serine hydroxymethyltransferase 2: ChIP-seq (seedling)
- DEG14 (AT5G27660), Trypsin family protein with PDZ domain-containing protein: ChIP-seq (seedling)
- CYSD2 (AT5G28020), cysteine synthase D2: ChIP-seq (seedling)
- AT5G28040, DNA-binding storekeeper protein-related transcriptional regulator: ChIP-seq (seedling)
- AN3 (AT5G28640), SSXT family protein: ChIP-seq (seedling)
- AT5G33300, chromosome-associated kinesin-like protein: ChIP-seq (seedling)
- AT5G35732, uncharacterized protein: ChIP-seq (seedling)
- AT5G35740, Carbohydrate-binding X8 domain superfamily protein: ChIP-seq (seedling)
- AT5G36160, Tyrosine transaminase family protein: ChIP-seq (seedling)
- AT5G36920, uncharacterized protein: ChIP-seq (seedling)
- WSD1 (AT5G37300), O-acyltransferase (WSD1-like) family protein: ChIP-seq (seedling)
- AT5G38240, Protein kinase family protein: ChIP-seq (seedling)
- AT5G38300, homeobox Hox-B3-like protein: ChIP-seq (seedling)
- RBCS2B (AT5G38420), Ribulose bisphosphate carboxylase (small chain) family protein: ChIP-seq (seedling)
- AT5G38520, alpha/beta-Hydrolases superfamily protein: ChIP-seq (seedling)
- AT5G38550, Mannose-binding lectin superfamily protein: ChIP-seq (seedling)
- AT5G39020, Malectin/receptor-like protein kinase family protein: ChIP-seq (seedling)
- EXPA25 (AT5G39300), expansin A25: ChIP-seq (seedling)
- EDL2 (AT5G39360), EID1-like 2: ChIP-seq (seedling)
- AT5G39670, Calcium-binding EF-hand family protein: ChIP-seq (seedling)
- AIG2L (AT5G39720), avirulence induced protein 2 like protein: ChIP-seq (seedling)
- AT5G40090, Disease resistance protein (TIR-NBS class): ChIP-seq (seedling)
- AT5G40100, Disease resistance protein (TIR-NBS-LRR class) family: ChIP-seq (seedling)
- AT5G40180, Pmr5/Cas1p GDSL/SGNH-like acyl-esterase family protein: ChIP-seq (seedling)
- UMAMIT42 (AT5G40210), nodulin MtN21 /EamA-like transporter family protein: ChIP-seq (seedling)
- AT5G40250, RING/U-box superfamily protein: ChIP-seq (seedling)
- ERA1 (AT5G40280), Prenyltransferase family protein: ChIP-seq (seedling)
- PBB2 (AT5G40580), 20S proteasome beta subunit PBB2: ChIP-seq (seedling)
- AT5G40880, WD-40 repeat family protein / zfwd3 protein (ZFWD3): ChIP-seq (seedling)
- AT5G41100, hydroxyproline-rich glycoprotein family protein: ChIP-seq (seedling)
- AT5G41110, meiosis chromosome segregation family protein: ChIP-seq (seedling)
- BSK8 (AT5G41260), kinase with tetratricopeptide repeat domain-containing protein: ChIP-seq (seedling)
- AT5G41620, intracellular protein transporter USO1-like protein: ChIP-seq (seedling)
- CML37 (AT5G42380), calmodulin like 37: ChIP-seq (seedling)
- AT5G42930, alpha/beta-Hydrolases superfamily protein: ChIP-seq (seedling)
- AT5G43100, Eukaryotic aspartyl protease family protein: ChIP-seq (seedling)
- AT5G43730, Disease resistance protein (CC-NBS-LRR class) family: ChIP-seq (seedling)
- AT5G43910, pfkB-like carbohydrate kinase family protein: ChIP-seq (seedling)
- AT5G44390, FAD-binding Berberine family protein: ChIP-seq (seedling)
- AT5G44570, uncharacterized protein: ChIP-seq (seedling)
- AT5G44680, DNA glycosylase superfamily protein: ChIP-seq (seedling)
- AT5G45275, Major facilitator superfamily protein: ChIP-seq (seedling)
- RPA70C (AT5G45400), Replication factor-A protein 1-like protein: ChIP-seq (seedling)
- AT5G45720, AAA-type ATPase family protein: ChIP-seq (seedling)
- RABA1c (AT5G45750), RAB GTPase homolog A1C: ChIP-seq (seedling)
- bHLH071 (AT5G46690), beta HLH protein 71: ChIP-seq (seedling)
- NUDT2 (AT5G47650), nudix hydrolase homolog 2: ChIP-seq (seedling)
- AT5G47660, Homeodomain-like superfamily protein: ChIP-seq (seedling)
- PGLP2 (AT5G47760), 2-phosphoglycolate phosphatase 2: ChIP-seq (seedling)
- AT5G48205, zinc ion binding protein: ChIP-seq (seedling)
- AT5G48657, defense protein-like protein: ChIP-seq (seedling)
- AT5G49200, WD-40 repeat family protein / zfwd4 protein (ZFWD4): ChIP-seq (seedling)
- AT5G49665, Zinc finger (C3HC4-type RING finger) family protein: ChIP-seq (seedling)
- AT5G49800, Polyketide cyclase/dehydrase and lipid transport superfamily protein: ChIP-seq (seedling)
- AT5G50361, uncharacterized protein: ChIP-seq (seedling)
- AT5G50760, SAUR-like auxin-responsive protein family: ChIP-seq (seedling)
- AT5G51190, Integrase-type DNA-binding superfamily protein: ChIP-seq (seedling)
- AT5G51790, basic helix-loop-helix (bHLH) DNA-binding superfamily protein: ChIP-seq (seedling)
- AT5G52420, uncharacterized protein: ChIP-seq (seedling)
- BETA-OHASE 2 (AT5G52570), beta-carotene hydroxylase 2: ChIP-seq (seedling)
- AT5G52820, WD-40 repeat family protein / notchless protein: ChIP-seq (seedling)
- AT5G52980, ER-based factor for assembly of V-ATPase: ChIP-seq (seedling)
- AGP22 (AT5G53250), arabinogalactan protein 22: ChIP-seq (seedling)
- AT5G53270, Seed maturation protein: ChIP-seq (seedling)
- CRF3 (AT5G53290), cytokinin response factor 3: ChIP-seq (seedling)
- AT5G53740, uncharacterized protein: ChIP-seq (seedling)
- AT5G53880, uncharacterized protein: ChIP-seq (seedling)
- AT5G54030, Cysteine/Histidine-rich C1 domain family protein: ChIP-seq (seedling)
- AT5G54530, serine protease, putative (Protein of unknown function, DUF538): ChIP-seq (seedling)
- G18F (AT5G54730), autophagy 18 F-like protein: ChIP-seq (seedling)
- AT5G54850, hexon: ChIP-seq (seedling)
- AT5G54855, Pollen Ole e 1 allergen and extensin family protein: ChIP-seq (seedling)
- PDC2 (AT5G54960), pyruvate decarboxylase-2: ChIP-seq (seedling)
- AT5G54970, uncharacterized protein: ChIP-seq (seedling)
- AT5G55350, MBOAT (membrane bound O-acyl transferase) family protein: ChIP-seq (seedling)
- TEX1 (AT5G56130), Transducin/WD40 repeat-like superfamily protein: ChIP-seq (seedling)
- AT5G56220, P-loop containing nucleoside triphosphate hydrolases superfamily protein: ChIP-seq (seedling)
- AT5G57410, Afadin/alpha-actinin-binding protein: ChIP-seq (seedling)
- MYB36 (AT5G57620), myb domain protein 36: ChIP-seq (seedling)
- AT5G57760, uncharacterized protein: ChIP-seq (seedling)
- TIL (AT5G58070), temperature-induced lipocalin: ChIP-seq (seedling)
- AT5G58480, O-Glycosyl hydrolases family 17 protein: ChIP-seq (seedling)
- EOL2 (AT5G58550), ETO1-like 2: ChIP-seq (seedling)
- ftsh9 (AT5G58870), FTSH protease 9: ChIP-seq (seedling)
- AT5G58920, homeobox prospero protein: ChIP-seq (seedling)
- AT5G58950, Protein kinase superfamily protein: ChIP-seq (seedling)
- UGT76E2 (AT5G59590), UDP-glucosyl transferase 76E2: ChIP-seq (seedling)
- AT5G59840, Ras-related small GTP-binding family protein: ChIP-seq (seedling)
- ADF4 (AT5G59890), actin depolymerizing factor 4: ChIP-seq (seedling)
- ULI3 (AT5G59920), Cysteine/Histidine-rich C1 domain family protein: ChIP-seq (seedling)
- AT5G60370, exonuclease V-like protein: ChIP-seq (seedling)
- MIR391 (AT5G60408), ncRNA: ChIP-seq (seedling)
- BASL (AT5G60880), breaking of asymmetry in the stomatal lineage: ChIP-seq (seedling)
- AT5G61190, putative endonuclease or glycosyl hydrolase with C2H2-type zinc finger domain-containing protein: ChIP-seq (seedling)
- AT5G61540, N-terminal nucleophile aminohydrolases (Ntn hydrolases) superfamily protein: ChIP-seq (seedling)
- IQD23 (AT5G62070), IQ-domain 23: ChIP-seq (seedling)
- GSTU9 (AT5G62480), glutathione S-transferase tau 9: ChIP-seq (seedling)
- AT5G62560, RING/U-box superfamily protein with ARM repeat domain-containing protein: ChIP-seq (seedling)
- AT5G62820, Uncharacterized protein family (UPF0497): ChIP-seq (seedling)
- AT5G62865, uncharacterized protein: ChIP-seq (seedling)
- AT5G63480, mediator of RNA polymerase II transcription subunit: ChIP-seq (seedling)
- AT5G63640, ENTH/VHS/GAT family protein: ChIP-seq (seedling)
- AT5G63940, kinase with adenine nucleotide alpha hydrolases-like domain-containing protein: ChIP-seq (seedling)
- AT5G63990, Inositol monophosphatase family protein: ChIP-seq (seedling)
- AT5G64100, Peroxidase superfamily protein: ChIP-seq (seedling)
- MC3 (AT5G64240), metacaspase 3: ChIP-seq (seedling)
- AT5G64380, Inositol monophosphatase family protein: ChIP-seq (seedling)
- AT5G64400, CHCH domain protein: ChIP-seq (seedling)
- AT5G64420, DNA polymerase V family: ChIP-seq (seedling)
- PROPEP2 (AT5G64890), elicitor peptide 2 precursor: ChIP-seq (seedling)
- AT5G65040, senescence-associated family protein (DUF581): ChIP-seq (seedling)
- AT5G65250, uncharacterized protein: ChIP-seq (seedling)
- AT5G65260, RNA-binding (RRM/RBD/RNP motifs) family protein: ChIP-seq (seedling)
- RABA4a (AT5G65270), RAB GTPase homolog A4A: ChIP-seq (seedling)
- AT5G66070, RING/U-box superfamily protein: ChIP-seq (seedling)
- AT5G66090, cell wall integrity/stress response component: ChIP-seq (seedling)
- DIM1B (AT5G66360), Ribosomal RNA adenine dimethylase family protein: ChIP-seq (seedling)
- AT5G66420, TIM-barrel signal transduction protein: ChIP-seq (seedling)
- AT5G66755, tRNA-Glu: ChIP-seq (seedling)
- SDH1-1 (AT5G66760), succinate dehydrogenase 1-1: ChIP-seq (seedling)
- AT2G19410, U-box domain-containing protein kinase family protein: ChIP-seq (seedling), FunTFBS, motif, motif_DGF (root non hair)
- AT3G01085, Protein kinase superfamily protein: ChIP-seq (seedling), motif
- bZIP43 (AT5G38800), basic leucine-zipper 43: ChIP-seq (seedling), motif
- AT3G28420, Putative membrane lipoprotein: ChIP-seq (seedling), motif, motif_CE
- AT4G19829: ChIP-seq (seedling), motif, motif_CE
- AT1G35330, RING/U-box superfamily protein: ChIP-seq (seedling), motif, motif_CE, motif_DGF (root non hair)
- AT2G34620, Mitochondrial transcription termination factor family protein: ChIP-seq (seedling), motif, motif_CE, motif_DGF (seed coat)
- AT3G06880, Transducin/WD40 repeat-like superfamily protein: ChIP-seq (seedling), motif, motif_CE, motif_DGF (seed coat)
- AT4G32378: ChIP-seq (seedling), motif, motif_DGF (root non hair)
- AT4G32380, pectin lyase superfamily protein: ChIP-seq (seedling), motif, motif_DGF (root non hair)
- RPS14 (AT2G34520), mitochondrial ribosomal protein S14: ChIP-seq (seedling), motif, motif_DGF (seed coat)
- AT3G56900, Transducin/WD40 repeat-like superfamily protein: ChIP-seq (seedling), motif, motif_DGF (seed coat)
- TOM22-V (AT5G43970), translocase of outer membrane 22-V: ChIP-seq (seedling), motif, motif_DGF (seed coat)
- AT5G58790, uncharacterized protein: ChIP-seq (seedling), motif, motif_DGF (seed coat)
- EMB3114 (AT2G36000), Mitochondrial transcription termination factor family protein: ChIP-seq (seedling), motif, motif_DGF (seedling)
- AT4G10720, Ankyrin repeat family protein: ChIP-seq (seedling), motif, motif_DGF (seedling)
- ESP (AT4G22970), separase: ChIP-seq (seedling), motif, motif_DGF (seedling)
- CYP81D3 (AT4G37340), cytochrome P450, family 81, subfamily D, polypeptide 3: ChIP-seq (seedling), motif, motif_DGF (seedling)

Regulon: HAT22 regulon
Regulator gene: AT4G37790, Homeobox-leucine zipper protein family
